MNXR176769: RXN-3165.c

Reaction: beta-D-glucose + H(+) + (indol-3-yl)acetate = 1-O-(indol-3-ylacetyl)-beta-D-glucose + H2O
Mass and charge balanced.
Compounds:
- beta-D-glucose (MNXM1364060; chebi:15903), C6H12O6, charge 0, SMILES OC[C@H]1O[C@@H](O)[C@H](O)[C@@H](O)[C@@H]1O
- H(+) (MNXM1; mnx:PROTON), H, charge 1, SMILES [H+]
- (indol-3-yl)acetate (MNXM383; chebi:30854), C10H8NO2, charge -1, SMILES O=C([O-])CC1=CNC2=C1C=CC=C2
- 1-O-(indol-3-ylacetyl)-beta-D-glucose (MNXM1879; chebi:17990), C16H19NO7, charge 0, SMILES O=C(CC1=CNC2=CC=CC=C12)O[C@@H]1O[C@H](CO)[C@@H](O)[C@H](O)[C@H]1O
- H2O (WATER; mnx:WATER), H2O, charge 0, SMILES [H]O[H]
EC numbers: 3.1.-.-

The same reaction in each source database:
- ModelSEED rxn23837 (RXN-3165.c): H2O + Indole-3-acetyl-beta-1-D-glucose = H+ + beta-D-Glucose + Indoleacetate
